Text mining of the figure suggests these Homo sapiens genes: IL20, IGK, TSLP, PI3, TMEM97, IFNGR2, CD44, MAPK12, CYP1A1, SEC31A, RSAD2, NFKB1, RELA, TP53, ECSIT, ESR1, PLK3, NKRF, HDAC10, H2AX, SESN1, ING5

Caption: Interactomic analysis by Ingenuity Pathway Analysis (IPA) of significant molecules. The interactome shows the close functional association between the molecules evaluated in this work as well as the paths in which other functionally relevant molecules are also involved. In details, we report in yellow the genes modulated only in MCF7 cells like three up-regulated genes (IL-1, IL-6 and iNOS) and the activated H2AX, in cyan PI3K that is activated only in MDA-MB231 cells, in green the genes (CYP1A1, NFKB1 and RELA) that are up-regulated in both cell lines, and in pink the other two HUB genes, TP53 and ESR1.
Paper: Differential Response of Two Human Breast Cancer Cell Lines to the Phenolic Extract from Flaxseed Oil . Angela Sorice, et al. Molecules. 2016 Mar;21(3):319. PMC6274312, F5
Pathway figure: Interactomic analysis by Ingenuity Pathway Analysis (IPA) of significant molecules
